BAY86-7548
Type: peptide

Targets:
1. BB2 receptor [GRPR] (antagonist; pIC50 8.6; human; PMID 21729729, 23935037)
2. BB2 receptor [GRPR] (antagonist, selective; pIC50 8.1; human; PMID 35668669, 34830920, 20717822)